EC 4.6.1.2: guanylate cyclase (BRENDA) (part 20 of 20)
Reaction: GTP = 3',5'-cyclic GMP + diphosphate

KM (mM):
- 0.021 GTP pH 8.0, 30°C, wild-type enzyme, in presence of NO-donor S-nitroso-N-acetylpenicillamine; Rattus norvegicus [Chang 2005]
- 0.122 GTP pH 8.0, 30°C, wild-type enzyme; Rattus norvegicus [Chang 2005]

Ki (mM):
- 0.251 Mg2+GTPgammaS pH 8.0, 30°C, wild-type enzyme; Rattus norvegicus [Chang 2005]

References:
[Chang 2005] Chang, F.J.; Lemme, S.; Sun, Q.; Sunahara, R.K.; Beuve, A. Nitric oxide-dependent allosteric inhibitory role of a second nucleotide binding site in soluble guanylyl cyclase (2005), J. Biol. Chem., 280, 11513-11519.